Pathway figure: Proposed metabolic pathway of Indanthrene Blue RS degradation towards mineralization by consortium-BP
Paper: Enhanced degradation of anthraquinone dyes by microbial monoculture and developed consortium through the production of specific enzymes. Swati Sambita Mohanty, et al. Sci Rep. 2021;11:7678. PMC8027401, Figure 4

Caption: The proposed metabolic pathway of Indanthrene Blue RS degradation towards mineralization by consortium-BP.
